Relations of Homo sapiens GID8 in Comparative Toxicogenomics Database, through Pathway Commons

GID8 is affected by (+)-catechin [PMID 24763279]; aflatoxin B1 [PMID 27153756]; atrazine [PMID 22378314, 25929836]; benzo[a]pyrene [PMID 27901495]; butanal [PMID 26079696]; caffeine [PMID 35688186]; ivermectin [PMID 32959892]; valproic acid [PMID 25979313].